Pathway: Pigment biosynthesis
Organism: Fulvia fulva (Tomato leaf mold) (Passalora fulva)

Class: Pigment biosynthesis

Member: Scytalone dehydratase-like protein claB, gene claB, UniProt P0CU74, EC 4.2.1.-
  Function: Scytalone dehydratase-like protein; part of the gene cluster that mediates the biosynthesis of the bianthraquinone cladofulvin, a conidial pigment not required for virulence but that plays a role in fitness and resistance to environmental stresses including UV light and low-temperature stress (PubMed:24465762, PubMed:27274078). The pathway begins with the synthesis of atrochrysone thioester by the polyketide synthase (PKS) claG. The atrochrysone carboxyl ACP thioesterase claF then breaks the thioester bond and releases the atrochrysone carboxylic acid from claG (PubMed:27274078). This compound is decarboxylated by claH to yield emodin, which is further converted to chrysophanol hydroquinone by the reductase claC and the dehydratase claB (PubMed:27274078). The cytochrome P450 monooxygenase claM then catalyzes the dimerization of nataloe-emodin to cladofulvin (PubMed:27274078).
  Evidence for the pathway: experimental (PMID:27274078)
Member: Short chain dehydrogenase claC, gene claC, UniProt P0CU75, EC 1.1.1.-
  Function: Non-reducing polyketide synthase; part of the gene cluster that mediates the biosynthesis of the bianthraquinone cladofulvin, a conidial pigment not required for virulence but that plays a role in fitness and resistance to environmental stresses including UV light and low-temperature stress (PubMed:24465762, PubMed:27274078). The pathway begins with the synthesis of atrochrysone thioester by the polyketide synthase (PKS) claG. The atrochrysone carboxyl ACP thioesterase claF then breaks the thioester bond and releases the atrochrysone carboxylic acid from claG (PubMed:27274078). This compound is decarboxylated by claH to yield emodin, which is further converted to chrysophanol hydroquinone by the reductase claC and the dehydratase claB (PubMed:27274078). The cytochrome monooxygenase P450 claM then catalyzes the dimerization of nataloe-emodin to cladofulvin (PubMed:27274078).
  Evidence for the pathway: experimental (PMID:27274078)
Member: Atrochrysone carboxyl ACP thioesterase, gene claF, UniProt P0CU68, EC 3.1.2.-
  (3R)-atrochrysone 2-carbonyl-[ACP] + H2O => (3R)-atrochrysone 2-carboxylate + holo-[ACP] + H(+) [RHEA:64236] PMID:27274078
  Cofactors: Zn(2+)
  Evidence for the pathway: experimental (PMID:27274078)
Member: Atrochrysone carboxylic acid synthase, gene claG, UniProt P0CU67, EC 2.3.1.-
  holo-[ACP] + 8 malonyl-CoA + 8 H(+) => (3R)-atrochrysone 2-carbonyl-[ACP] + 8 CO2 + 8 CoA + 2 H2O [RHEA:64232] PMID:27274078
  Evidence for the pathway: experimental (PMID:27274078)
Member: Decarboxylase claH, gene claH, UniProt P0CU76, EC 4.1.1.-
  (3R)-atrochrysone 2-carboxylate + H(+) => (3R)-atrochrysone + CO2 [RHEA:64264] PMID:27274078
  Evidence for the pathway: experimental (PMID:27274078)
Member: Oxidoreductase claK, gene claK, UniProt P0CU69, EC 1.-.-.-
  Function: Oxidoreductase; part of the gene cluster that mediates the biosynthesis of the bianthraquinone cladofulvin, a conidial pigment not required for virulence but that plays a role in fitness and resistance to environmental stresses including UV light and low-temperature stress (PubMed:24465762, PubMed:27274078). The pathway begins with the synthesis of atrochrysone thioester by the polyketide synthase (PKS) claG. The atrochrysone carboxyl ACP thioesterase claF then breaks the thioester bond and releases the atrochrysone carboxylic acid from claG (PubMed:27274078). This compound is decarboxylated by claH to yield emodin, which is further converted to chrysophanol hydroquinone by the reductase claC and the dehydratase claB (PubMed:27274078). The cytochrome monooxygenase P450 claM then catalyzes the dimerization of nataloe-emodin to cladofulvin (PubMed:27274078).
  Evidence for the pathway: curator inference (PMID:24465762)
Member: Cytochrome P450 monooxygenase claM, gene claM, UniProt P0CU70, EC 1.14.13.-
  2 nataloe emodin + reduced [NADPH--hemoprotein reductase] + O2 => cladofulvin + oxidized [NADPH--hemoprotein reductase] + 2 H2O + H(+) [RHEA:64288] PMID:27274078
  Cofactors: heme
  Location: Membrane; Single-pass membrane protein
  Function: Cytochrome P450 monooxygenase; part of the gene cluster that mediates the biosynthesis of the bianthraquinone cladofulvin, a conidial pigment not required for virulence but that plays a role in fitness and resistance to environmental stresses including UV light and low-temperature stress (PubMed:24465762, PubMed:27274078). The pathway begins with the synthesis of atrochrysone thioester by the polyketide synthase (PKS) claG. The atrochrysone carboxyl ACP thioesterase claF then breaks the thioester bond and releases the atrochrysone carboxylic acid from claG (PubMed:27274078). This compound is decarboxylated by claH to yield emodin, which is further converted to chrysophanol hydroquinone by the reductase claC and the dehydratase claB (PubMed:27274078). The cytochrome monooxygenase P450 claM then catalyzes the dimerization of nataloe-emodin to cladofulvin (PubMed:27274078).
  Evidence for the pathway: experimental (PMID:27274078)
Member: Oxidoreductase claN, gene claN, UniProt P0CU71, EC 1.-.-.-
  Function: Oxidoreductase; part of the gene cluster that mediates the biosynthesis of the bianthraquinone cladofulvin, a conidial pigment not required for virulence but that plays a role in fitness and resistance to environmental stresses including UV light and low-temperature stress (PubMed:24465762, PubMed:27274078). The pathway begins with the synthesis of atrochrysone thioester by the polyketide synthase (PKS) claG. The atrochrysone carboxyl ACP thioesterase claF then breaks the thioester bond and releases the atrochrysone carboxylic acid from claG (PubMed:27274078). This compound is decarboxylated by claH to yield emodin, which is further converted to chrysophanol hydroquinone by the reductase claC and the dehydratase claB (PubMed:27274078). The cytochrome P450 monooxygenase claM then catalyzes the dimerization of nataloe-emodin to cladofulvin (PubMed:27274078).
  Evidence for the pathway: curator inference (PMID:24465762)
